L-cysteine desulfidase
KEGG ortholog K20021
EC: 4.4.1.28

## Reactions catalysed
  L-Cysteine + H2O <=> Hydrogen sulfide + Pyruvate + Ammonia (R00782)

## Pathways
  Cysteine and methionine metabolism (map00270)
  Metabolic pathways (map01100)

## Functional classification
  Enzymes > 4. Lyases > 4.4  Carbon-sulfur lyases > 4.4.1  Carbon-sulfur lyases (only sub-subclass identified to date) > 4.4.1.28  L-cysteine desulfidase

## Cross-references
  COG: COG3681
  GO: 0080146

## References
  Tchong SI et al. L-cysteine desulfidase: an [4Fe-4S] enzyme isolated from Methanocaldococcus jannaschii that catalyzes the breakdown of L-cysteine into pyruvate, ammonia, and sulfide. Biochemistry 44:1659-70 (2005) doi:10.1021/bi0484769
